Disease: KBG syndrome
KEGG disease H02327
Category: Congenital malformation

KBG syndrome is characterized by intellectual disability, skeletal malformations, and macrodontia. It has been reported that mutations in ANKRD11 cause this disease.

Genes
- ANKRD11 (ankyrin repeat domain containing 11)

Classification
- Human diseases in ICD-11 classification > 20 Developmental anomalies > Multiple developmental anomalies or syndromes > LD2F  Syndromes with multiple structural anomalies, without predominant body system involvement

Cross-references
- ICD-11: LD2F.1Y
- MeSH: C537015
- OMIM: 148050

References
- Brancati F et al. KBG syndrome in a cohort of Italian patients. Am J Med Genet A 131:144-9 (2004) doi:10.1002/ajmg.a.30292
- Sirmaci A et al. Mutations in ANKRD11 cause KBG syndrome, characterized by intellectual disability, skeletal malformations, and macrodontia. Am J Hum Genet 89:289-94 (2011) doi:10.1016/j.ajhg.2011.06.007
